MMP26
Organism: Homo sapiens
Protein name: Matrix metalloproteinase-26

Receptors in cell-cell communication lists:
MMP9 (Matrix metalloproteinase-9): listed by NicheNet v2